Reaction: beta-D-galactose (MNXM112) + RH (MNXM681118) = a beta-D-galactofuranoside (MNXM97713) + H2O (WATER)
Not balanced or not checked.
Compounds:
- beta-D-galactose (MNXM112; chebi:27667), C6H12O6, charge 0, SMILES OC[C@H]1O[C@@H](O)[C@H](O)[C@@H](O)[C@H]1O
- RH (MNXM681118; seedM:cpd28035), *, charge 0, SMILES [*]
- a beta-D-galactofuranoside (MNXM97713; metacycM:Beta-Galactofuranosides), C6H11O6*, charge 0, SMILES [*]O[C@@H]1OC([C@H](O)CO)[C@H](O)[C@H]1O
- H2O (WATER; mnx:WATER), H2O, charge 0, SMILES [H]O[H]

The same reaction in each source database:
- ModelSEED: H2O + Beta-Galactofuranosides = beta D-Galactose + RH

Names: exo-beta-D-galactofuranosidase; 3.2.1.146-RXN.c; beta-D-galactofuranosidase; beta-D-galactofuranoside hydrolase; beta-galactofuranosidase; exo-beta-galactofuranosidase
EC numbers: 3.2.1.146 (beta-galactofuranosidase)
Source identifiers: ModelSEED rxn17926
MetaNetX MNXR174335
